Schematic model of the regulatory role of ADAR1 in liver homeostasis
ADAR1 deletion induces NFκB and interferon signaling dependent liver inflammation and fibrosis. Shirley Oren Ben-Shoshan, et al. RNA Biol. 2017;14(5):587-602. PMC5449086, F8

A schematic model of the regulatory role of ADAR1 in liver homeostasis. Under homeostatic conditions, ADAR1 catalyzes the promiscuous A-to-I editing of duplex-forming repetitive elements within mRNAs to reduce their potential to serve as ligands for the cytosolic dsRNA sensor, MDA5 (* refer to ). In addition, as we now show, ADAR1 interacts with IKKβ to regulate the activity of the canonical NFκB pathway. Thus, lack of ADAR1 in hepatocyte induces aberrant signaling downstream of MDA5 leading to MAVS-dependent activation of IRF3 and NFκB transcriptional activity (** refer to. ). Low ADAR1 levels are strongly associated with enhanced degradation of IκBα and the nuclear translocation of p65/p50 dimers to induce IL6 transcription. Moreover, the reciprocal activation/nuclear translocation of IRF3 promotes transcription of type-I interferons and multiple ISGs. This aberrant synergistic activation of the NFκB and type-I interferons pathways in hepatocytes, upon ADAR1 depletion, results in IL6-dependent paracrine activation of stellate cells to display a fibrogenic phenotype (Col1A+/aSMA+) alongside the recruitment of CD8+ cytotoxic lymphocytes and CD11B+ Ly6G+ granulocytes, further mediating multifocal liver damage and fibrosis.

Automatic matches of the figure's words to Homo sapiens gene names (unchecked): MAVS, IRF3, CCL2, CCL5, IL6
Automatic matches of the figure's words to Mus musculus gene names (unchecked): Mavs, Irf3, Ccl2, Cxcl10, Ccl5, Il6, Ly6g
